# Fusion glycoprotein F0 (gene F, UniProt O36634, HMDBP14053); also called Protein F

Organism: Human respiratory syncytial virus B1
Specific function: Inactive precursor that is cleaved at two sites by a furin-like protease to give rise to the mature F1 and F2 fusion glycoproteins.Class I viral fusion protein. Under the current model, the protein has at least 3 conformational states: pre-fusion native state, pre-hairpin intermediate state, and post-fusion hairpin state. During viral and plasma cell membrane fusion, the coiled coil regions assume a trimer-of-hairpins structure, positioning the fusion peptide in close proximity to the C-terminal region of the ectodomain. The formation of this structure appears to drive apposition and subsequent fusion of viral and cellular membranes leading to delivery of the nucleocapsid into the cytoplasm. This fusion is pH independent and occurs at the plasma or endosomal membrane. The trimer of F1-F2 (F protein) also facilitates the attachment to host cell by binding to host heparan sulfate. F protein is involved in the entry into the host cell through the interaction with host IGFR1. This interaction activates PRKCZ/PKCzeta that recruits host NCL/nucleolin to the apical cell surface where it can bind fusion glycoprotein F1. Later in infection, F protein expressed at the plasma membrane of infected cells can mediate fusion with adjacent cells to form syncytia, a cytopathic effect that could lead to tissue necrosis. F protein may trigger p53-dependent apoptosis.Major determinant of the species specificity of RSV infection. The trimer of F1-F2 (F protein) also facilitates the attachment to host cell by binding to host heparan sulfate. F protein is involved in the entry into the host cell through the interaction with host IGFR1. This interaction activates PRKCZ/PKCzeta that recruits host NCL/nucleolin to the apical cell surface where it can bind fusion glycoprotein F1. Later in infection, F protein expressed at the plasma membrane of infected cells can mediate fusion with adjacent cells to form syncytia, a cytopathic effect that could lead to tissue necrosis. F protein seems to trigger p53-dependent apoptosis.
Domains: Fusion_gly (PF00523)

## Associated metabolites
PKCzeta

## Gene Ontology
Biological process: viral entry into host cell via membrane fusion with the plasma membrane; entry receptor-mediated virion attachment to host cell; positive regulation of syncytium formation by virus
Cellular component: virion membrane; host cell Golgi membrane; host cell plasma membrane; viral envelope; integral to membrane

## References
PMID 9391135, PMID 2732224